Pathway figure: Innate immune responses to trauma
Paper: Innate immune responses to trauma. Markus Huber-Lang, et al. Nat Immunol. 2018 Apr;19(4):327-341. PMC6027646, F4

Caption: The innate immune response in the brain (left) is induced by meningeal damage, neuronal loss and axonal injury that results in substantial local release of DAMPs. The picture of primary brain injury comprises DAMP-induced activation of microglia cells and astrocytes, which generate chemokines and cytokines and ROS, as well as excitatory neurotransmitters (NT), and release, in an enhancing loop, additional DAMPs. These mechanisms can induce secondary brain injury via the recruitment and activation of leukocytes, which contribute not only to the clearance of damaged tissue but also to the progression of inflammation and the breakdown of barriers between cerebral compartments. Edema formation resulting from cytotoxic cell swelling, osmotic imbalances and impaired BBB function increases intracranial pressure (ICP) and decreases cerebral perfusion pressure (CPP); this leads to reduced cerebral blood flow (CBF) and hypoxia, which in turn cause further neuronal loss. On the extracerebral level (right), TBI alters a plethora of physiological processes. Inflammatory stimuli, together with ANS activation, can lead to systemic inflammation with deleterious effects. The release of brain-derived pro-coagulatory and fibrinolytic molecules (TF and tissue plasminogen activator (tPA)) and MPs with resulting coagulatory effects, as well as excessive secretion of mediators and activation of leukocytes, can induce remote organ injury in the lungs and kidneys. Hepatic function is altered by the launching of an acute-phase reaction, and the gut barrier can be affected by direct communication via the gut-brain axis. Furthermore, modulation of immune-cell function and hemodynamics after TBI can occur via the release of catecholamines and glucocorticoid by the hypothalamic-pituitary-adrenal axis (HPAA) and the generation of inducible nitric-oxide synthase (iNOS) by neutrophils. Splenic atrophy can result from the activation and population expansion of lymphocytes and their extravasation into the circulation. Finally, the systemic cellular defense mechanisms are modulated by TBI by an increased number of circulating leukocytes with enhanced production of ROS and prolonged survival, but with reduced phagocytic activity, and by a functional shift from a pro-inflammatory phenotype to an anti-inflammatory phenotype in circulating monocytes. Progr., progressive; SIRS, systemic inflammatory response syndrome; AKI, acute kidney injury; Sympath, sympathetic ; CAP, cholinergic anti-inflammatory pathway; GBB, gut-blood barrier; I, primary injury; II, secondary injury.
